two-component system, CitB family, sensor histidine kinase MalK
KEGG ortholog K11614
Symbol: yufL, malK
EC: 2.7.13.3

## Pathways
* Two-component system (map02020)

## Functional classification
* KEGG Orthology (KO) > Brite Hierarchies > Protein families: metabolism > Protein kinases
* KEGG Orthology (KO) > Brite Hierarchies > Protein families: signaling and cellular processes > Two-component system
* Enzymes > 2. Transferases > 2.7  Transferring phosphorus-containing groups > 2.7.13  Protein-histidine kinases > 2.7.13.3  histidine kinase
* Protein kinases > Histidine kinases > CitB family [OT]
* Two-component system > CitB family > MalK-MalR (malate transport)

## Genes in model organisms
* Bacillus subtilis subsp. subtilis 168: yufL

## Cross-references
* COG: COG3290
* GO: 0000155

## References
* Doan T et al. The Bacillus subtilis ywkA gene encodes a malic enzyme and its transcription is activated by the YufL/YufM two-component system in response to malate. Microbiology 149:2331-43 (2003) PMID:12949160 [Bacillus]
* Tanaka K et al. The Bacillus subtilis YufLM two-component system regulates the expression of the malate transporters MaeN (YufR) and YflS, and is essential for utilization of malate in minimal medium. Microbiology 149:2317-29 (2003) PMID:12949159 [Bacillus]
